IRF2BP2 (Homo sapiens): relations recorded in Comparative Toxicogenomics Database
Gene-to-gene relations here were derived automatically, often by joining two papers through a shared chemical. They need not mean that one gene acts on the other.

IRF2BP2 has its expression controlled by NOG [PMID 27188386]; PIK3CA [PMID 20453058].
IRF2BP2 has its state changed by OGA.
IRF2BP2 is affected by 2,2',4,4'-Tetrabromodiphenyl ether [PMID 19095052]; 2-methylcholine [PMID 21179406]; 4-(ethoxymethylene)-2-phenyloxazol-5-one [PMID 23999411]; FR900359 [PMID 37730182]; Lactic Acid [PMID 30851411]; N-methyl-4-phenylpyridinium [PMID 24810058]; Resveratrol [PMID 19167446]; aflatoxin B1 [PMID 27153756, 28458013]; aristolochic acid A [PMID 33212167]; atrazine [PMID 22378314]; benzo[a]pyrene diol epoxide I [PMID 19150397]; bisphenol A [PMID 30903817]; butan-1-ol [PMID 29432896]; butanal [PMID 26079696]; caffeine [PMID 35688186]; carbamazepine [PMID 25979313]; coumestrol [PMID 19167446]; deoxynivalenol [PMID 31863870]; dorsomorphin [PMID 27188386]; doxorubicin [PMID 29803840]; enzyme inhibitor [PMID 23301498]; formaldehyde [PMID 20655997]; ivermectin [PMID 32959892]; leflunomide [PMID 28988120]; menadione [PMID 20044591].
IRF2BP2 is affected by mercury dichloride [PMID 27188386]; methyl methanesulfonate [PMID 23649840]; methylmercury chloride [PMID 23179753, 26272509, 27188386, 28001369]; motexafin gadolinium [PMID 16357179]; niclosamide [PMID 36318118]; paracetamol [PMID 21420995]; phenylmercury acetate [PMID 26272509, 27188386]; quercitrin [PMID 25193878]; silicon dioxide [PMID 25895662]; sunitinib [PMID 31533062]; thimerosal [PMID 27188386]; trichostatin A [PMID 24935251, 26272509, 27188386, 28542535]; valproic acid [PMID 23179753, 24935251, 25979313, 26272509, 27188386, 29154799]; vorinostat [PMID 27188386]; zinc acetate [PMID 16357179].